Kinase: Map3k8 (mitogen-activated protein kinase kinase kinase 8)
Organism: Mus musculus
Source: PhosphoSitePlus kinase-substrate dataset
Notation: residue and position, then seven residues on each side, with modifiable residues in lower case

Substrates (2):
- Map3k8 (mitogen-activated protein kinase kinase kinase 8): S141 LTYRNIGsGFVPRGA in Pkinase (in vivo, human kinase); S443 EVLRRQRsLYIDLGA (in vivo, human kinase)
- Plcb3 (phospholipase C, beta 3): S537 TSLEPQKsLGEEsLS (in vivo); S537 TSLEPQKsLGEEsLS (in vitro, human kinase)
